cyclopentanol dehydrogenase
EC 1.1.1.163
Class: Oxidoreductases > Acting on the CH-OH group of donors > With NAD+ or NADP+ as acceptor
Systematic name: cyclopentanol:NAD+ oxidoreductase

Reaction:
- cyclopentanol + NAD+ = cyclopentanone + NADH + H+

Reactions in KEGG:
- Cyclohexanone + NADH + H+ <=> Cyclohexanol + NAD+ (R02229)
- Cyclopentanol + NAD+ <=> Cyclopentanone + NADH + H+ (R02553)

Substrates:
- cyclopentanol; NAD+

Products:
- cyclopentanone; NADH; H+

Pathways:
- Caprolactam degradation (map00930)

Comment:
- 4-Methylcyclohexanol and cyclohexanol can also act as substrates.

Orthologs:
- cyclopentanol dehydrogenase (cpnA, K17754)

History:
- EC 1.1.1.163 created 1976

References:
- Griffin M and Trudgill PW. The metabolism of cyclopentanol by Pseudomonas N.C.I.B. 9872. Biochem J 129:595-603 (1972) PMID:4349113
- Iwaki H et al. Cloning and characterization of a gene cluster involved in cyclopentanol metabolism in Comamonas sp. strain NCIMB 9872 and biotransformations effected by Escherichia coli-expressed cyclopentanone 1,2-monooxygenase. Appl Environ Microbiol 68:5671-84 (2002) PMID:12406764
